OR2A25: pathway-derived functional interactions
Reactome functional interaction network. Organism: Homo sapiens.

- OR2A25 is functionally linked, without direction, to [same complex, shared input] GNAL, GNB1, GNG13.